C16orf82 (chromosome 16 open reading frame 82)
Signalling relations curated in SPIKE. Organism: Homo sapiens.

Interacts with: PLEKHF1 (Y2H) [PMID 16189514]; CCDC85B (Y2H) [PMID 16189514]; PSMC5 (Y2H) [PMID 16189514]; ZMYND19 (Y2H) [PMID 16189514]; PNMA1 (Y2H) [PMID 16169070]; FXR2 (Y2H) [PMID 16189514]; STK11IP (Y2H) [PMID 16189514]; C16orf82 (Y2H) [PMID 16189514]; C16orf82 (Y2H) [PMID 16189514]